MNXR196766: reaction in the MetaNetX namespace

Reaction: (R)-3-hydroxybutanoate (MNXM1104965) + H(+) (MNXM1) + CoA (MNXM727276) = 3-hydroxybutanoyl-CoA (MNXM1364141) + H2O (WATER)
Mass and charge balanced.
Compounds:
- (R)-3-hydroxybutanoate (MNXM1104965; chebi:10983), C4H7O3, charge -1, SMILES C[C@@H](O)CC(=O)[O-]
- H(+) (MNXM1; mnx:PROTON), H, charge 1, SMILES [H+]
- CoA (MNXM727276; chebi:57287), C21H32N7O16P3S, charge -4, SMILES CC(C)(COP(=O)([O-])OP(=O)([O-])OC[C@H]1O[C@@H](N2C=NC3=C2N=CN=C3N)[C@H](O)[C@@H]1OP(=O)([O-])[O-])[C@@H](O)C(=O)NCCC(=O)NCCS
- 3-hydroxybutanoyl-CoA (MNXM1364141; chebi:78611), C25H38N7O18P3S, charge -4, SMILES CC(O)CC(=O)SCCNC(=O)CCNC(=O)[C@H](O)C(C)(C)COP(=O)([O-])OP(=O)([O-])OC[C@H]1O[C@@H](N2C=NC3=C2N=CN=C3N)[C@H](O)[C@@H]1OP(=O)([O-])[O-]
- H2O (WATER; mnx:WATER), H2O, charge 0, SMILES [H]O[H]
EC numbers: 3.1.2

The same reaction in each source database:
- SABIO-RK 12736: H2O + 3-Hydroxybutanoyl-CoA = Coenzyme A + 3-Hydroxybutyrate
- ModelSEED rxn47998: H2O + 3-Hydroxybutanoyl-CoA = CoA + H+ + (R)-3-Hydroxybutanoate
